Text mining of the figure suggests these Homo sapiens genes: MBP, TH, BID, BAX, BAD, CTNNB1, CDK5, SP4, SP3, MEF2D

Caption: Intracellular signaling consequences of calpain-mediated substrate cleavage. Examination of the effects of calpain cleavage on its numerous substrates can be categorized by subcellular localization or protein class. Here, calpain substrates are divided into receptor, cytosolic, mitochondrial, nuclear, structural, and myelin proteins (see key). Intracellular calcium concentration is tightly regulated by membrane and endoplasmic reticulum associated receptors. Calpain propagates its own activation by blocking the calcium purging actions of PMCA and NCX, increasing calcium influx via l-type calcium channel cleavage and causing ER release of calcium via cleavage of SERCA, RyR, and IP3R. Cleavage of mGluR1α and the NMDAR NR2A subunit the C-termini uncouples both receptors from prosurvival CREB activation and potentiates increased calcium levels via increased PLC activity. Cleavage of calcium-regulated proteins such as PKC and CamKIIα also increase their activity to potentially hyperphosphorylate and cause aggregation of α-synuclein and tau. CaN A cleavage increases its activity causing dephosphorylation and translocation of transcription factors NFAT and FKHR leading to increased Bim and FasL levels. Cleavage of p35 to p25 alters Cdk5 activity, which is also involved with hyperphosphorylation of α-synuclein and tau, and also translocates to the nucleus and turns off prosurvival gene expression via MEF2D and increases ROS by inhibition of Prx2. The substrate β-catenin may also be involved with calpain induced cell death as cleavage mediates gene transcription. Finally, in the cytosol, calpain cleavage products from proteins such as mhtt, CRMP, PrPSc, and potentially tau translocate to the nucleus and are neurotoxic. Calpain also has substrates involved with mitochondria-associated programmed cell death. Calpain directly cleaves most of the caspases, Bax and Bcl-xL, and AIF, and it indirectly activates Bad via increased CaN A activation to initiate programmed neuronal death. However, calpain can also inactivate this pathway by cleaving Apaf-1 and caspase-9 in a model-dependent manner. Calpain is also active in the nucleus where it cleaves CamKIV and PARP, the transcription factors Sp3, Sp4, and the immediate early genes c-Jun and c-Fos. The effect of CamKIV and PARP cleavage has not been delineated. Sp3, Sp4, c-Fos, and c-Jun cleavage is thought to decrease housekeeping gene transcription leading to cell death; however, c-Jun-mediated transcription has also bee implicated in cell death. Lastly, structural proteins such as α-spectrin, MAP-1/2, and α- and β-tubulin are calpain substrates. Cleavage of these proteins is thought to impair microtubule transport and cell body and synaptic neuronal structures, potentially leading to neuronal death. α-Syn α-Synuclein, AIF apoptosis-inducing factor, AMPAR alpha-amino-3hydroxy-5-methyl-4-isoxazolepropionic acid receptor, Apaf-1 apoptosis-activating factor 1, CAMKIIα Ca2+/calmodulin-dependent protein kinase IIα, CAMKIV Ca2+/calmodulin-dependent protein kinase IV, CaN A calcineurin A, Cdk5 cyclin-dependent kinase 5, CREB cyclic AMP response element binding protein, CRMP collapsing response mediator protein, Cyt c cytochrome c, DA dopamine, eIF4G eukaryotic initiation factor 4G, ER endoplasmic reticulum, FasL Fas ligand, FKHR forkhead in rhabdomyosarcoma, GAP-43 growth-associated protein-43, GluR1 AMPA receptor 1, GSK-3β glycogen synthase kinase 3β, IP3 inositol triphosphate, IP3 KB inositol 1,4,5 triphosphate kinase B, IP3R inositol 1,4,5 triphosphate receptor, MAP1,2 microtubule-associated protein 1, 2, MBP myelin basic protein, mhtt mutant huntingtin, mGluR1α metabotropic glutamate receptor, NFP axonal neurofilament protein, NCX sodium–calcium exchanger, NF 200 neurofilament protein 200, NFAT nuclear factor activating T-cells, NMDA NR2A N-methyl-d-aspartate receptor NR2A subunit, NMDA NR2B N-methyl-d-aspartate receptor NR2B subunit, PI3K/Akt phosphatidyl inositol 3 kinase/protein kinase B, PLC phospholipase C, PMCA plasma membrane Ca2+ ATPase, PARP poly (ADP-ribose) polymerase, PKA protein kinase A, PKC protein kinase C, PrPC prion-related peptide, PrPSc scrapie form of prion-related protein, PSD-95 postsynaptic density-95 protein, RyR ryanodine receptor, SAP-97 synapse-associated protein-97, SERCA sarcoplasmic/endoplasmic reticulum calcium ATPase, TH tyrosine hydroxylase
Paper: Calpain-Mediated Signaling Mechanisms in Neuronal Injury and Neurodegeneration. P. S. Vosler, et al. Mol Neurobiol. ;38(1):78-100. PMC2726710, Fig. 2
Pathway figure: Intracellular signaling consequences of calpain-mediated substrate cleavage
